Organism: Homo sapiens
Source: CORUM
Cell line: HEK 293 cells
Purification: anti tag coimmunoprecipitation
Reference: PMID 17237226

Subunits (3):
- LIN7A (lin-7 cell polarity scaffold A): Protein lin-7 homolog A; 1 copies
- MPP7 (MAGUK p55 scaffold protein 7): MAGUK p55 subfamily member 7; 1 copies
- DLG1 (discs large MAGUK scaffold protein 1): Disks large homolog 1; 1 copies

Complex: MPP7-DLG1-LIN7A complex
Functions: cell junction; MPP7-DLG1-LIN7 complex
